MNXR155289: reaction in the MetaNetX namespace

Reaction: N-acetyl-D-glucosamine + acetate = N,N'-diacetylchitobiose + H2O
Not balanced or not checked.
Compounds:
- N-acetyl-D-glucosamine (MNXM1105935; chebi:506227), C8H15NO6, charge 0, SMILES CC(=O)N[C@H]1C(O)O[C@H](CO)[C@@H](O)[C@@H]1O
- acetate (MNXM26; chebi:30089), C2H3O2, charge -1, SMILES CC(=O)[O-]
- N,N'-diacetylchitobiose (MNXM722863; biggM:chtbs)
- H2O (WATER; mnx:WATER), H2O, charge 0, SMILES [H]O[H]

The same reaction in each source database:
- BiGG CHTBSH: Acetate + N-Acetyl-D-glucosamine = H2O H2O + N,N'-diacetylchitobiose
